(Gal)4 (Glc)1 (GlcNAc)3 (LFuc)1 (Neu5Ac)1 (Cer)1
KEGG glycan G04080

[Properties]
  Mass: 1857.7 (Cer)
  Composition: (Gal)4 (Glc)1 (GlcNAc)3 (LFuc)1 (Neu5Ac)1 (Cer)1

[Cross-references]
  CCSD
  GlyTouCan: G17557TG
  JCGGDB: JCGG-STR024244
  GlycoEpitope: EP0012
